cumene hydroperoxide
Piaractus mesopotamicus, Comparative Toxicogenomics Database, MeSH C007164

Interactions in context:
- GPX1 protein results in decreased oxidation of cumene hydroperoxide (PMID 17544198)
